Organism: Homo sapiens

Receptors in cell-cell communication lists:
CD300LB (CMRF35-like molecule 7): listed by Cellinker (via LIANA)
CD300LF (CMRF35-like molecule 1): listed by Cellinker (via LIANA)
EGFR (Epidermal growth factor receptor): listed by Cellinker (via LIANA)
ELFN1 (Protein ELFN1): listed by Cellinker (via LIANA)
NRP1 (Neuropilin-1): listed by Cellinker (via LIANA)
TREM2 (Triggering receptor expressed on myeloid cells 2): listed by Cellinker (via LIANA)
VEGFA (Vascular endothelial growth factor A, long form): listed by HPMR (via LIANA); most lists have ligand and receptor the other way round

Ligand: FLT1
Protein name: Vascular endothelial growth factor receptor 1